15-hydroxyicosatetraenoate dehydrogenase
Rhea reaction RHEA:23264

Enzyme classification: EC 1.1.1.232, 15-hydroxyicosatetraenoate dehydrogenase
Equation: (15S)-hydroxy-(5Z,8Z,11Z,13E)-eicosatetraenoate + NADP(+) = 15-oxo-(5Z,8Z,11Z,13E)-eicosatetraenoate + NADPH + H(+)
Participants:
- (15S)-hydroxy-(5Z,8Z,11Z,13E)-eicosatetraenoate [15(S)-HETE(1−)]: CHEBI:57409; formula C20H31O3, charge -1; SMILES CCCCC[C@H](O)/C=C/C=C\C/C=C\C/C=C\CCCC(=O)[O-]
- NADP(+) [NADP(3−)]: CHEBI:58349; formula C21H25N7O17P3, charge -3; SMILES NC(=O)c1ccc[n+]([C@@H]2O[C@H](COP(=O)([O-])OP(=O)([O-])OC[C@H]3O[C@@H](n4cnc5c(N)ncnc54)[C@H](OP(=O)([O-])[O-])[C@@H]3O)[C@@H](O)[C@H]2O)c1
- 15-oxo-(5Z,8Z,11Z,13E)-eicosatetraenoate [15-oxo-ETE(1−)]: CHEBI:57410; formula C20H29O3, charge -1; SMILES CCCCCC(=O)/C=C/C=C\C/C=C\C/C=C\CCCC(=O)[O-]
- NADPH [NADPH(4−)]: CHEBI:57783; formula C21H26N7O17P3, charge -4; SMILES NC(=O)C1=CN([C@@H]2O[C@H](COP(=O)([O-])OP(=O)([O-])OC[C@H]3O[C@@H](n4cnc5c(N)ncnc54)[C@H](OP(=O)([O-])[O-])[C@@H]3O)[C@@H](O)[C@H]2O)C=CC1
- H(+) [hydron]: CHEBI:15378; formula H, charge 1; SMILES [H+]
Reaction SMILES (left to right): CCCCC[C@H](O)/C=C/C=C\C/C=C\C/C=C\CCCC(=O)[O-].NC(=O)C1=CC=C[N+]([C@@H]2O[C@H](COP(=O)([O-])OP(=O)([O-])OC[C@H]3O[C@@H](N4C=NC5=C4N=CN=C5N)[C@H](OP(=O)([O-])[O-])[C@@H]3O)[C@@H](O)[C@H]2O)=C1>>CCCCCC(=O)/C=C/C=C\C/C=C\C/C=C\CCCC(=O)[O-].NC(=O)C1=CN([C@@H]2O[C@H](COP(=O)([O-])OP(=O)([O-])OC[C@H]3O[C@@H](N4C=NC5=C4N=CN=C5N)[C@H](OP(=O)([O-])[O-])[C@@H]3O)[C@@H](O)[C@H]2O)C=CC1.[H+]
Status: approved, chemically balanced.
Cross-references: MetaCyc 1.1.1.232-RXN; KEGG R04518

Literature: PMID:3052453
